Organism: Arabidopsis thaliana
Source: AraCyc PMN 17

Steps:
1. ATP + L-aspartate + L-glutamine + H2O => AMP + pyrophosphate + L-asparagine + L-glutamate + H+ (EC 6.3.5.4)
   enzyme: asparagine synthase (glutamine-hydrolyzing), encoded by ASN2 (AT5G65010), ASN1 (AT3G47340), ASN3 (AT5G10240); evidence: PMID 9881155. Note: There are three genes in Arabidopsis encoding asparagine synthetase (AS). ASN1 and ASN2 are the predominantly expressed genes, and they are mainly detected in the shoots. The two genes are regulated by light, carbon and nitrogen status of the cell, but in an opposite fashion. ASN1 is repressed by light and sucrose, whereas ASN2 is induced under the same conditions. For ASN1, the addition of nitrogen-transporting amino acids can partially relieve the sucrose repression of its expression. In contrast, the sucrose induction of ASN2 is partially repressed by the addition of these amino acids. ASN1 is indicated to be involved in asparagine synthesis in the dark, for nitrogen storage and transport. ASN2 is predicted to be involved in asparagine synthesis in the light, for protein biosynthesis, or for ammonia detoxification under ammonia rich conditions. The activities of ASN1, ASN2 and ASN3 were demonstrated by functional complementation of a yeast asparagine auxotrophic mutant. None of them has been characterized for kinetic properties.
   enzyme: asparagine synthase (glutamine-hydrolyzing), encoded by AT2G03667

Genes (4): ASN2, ASN1, ASN3, AT2G03667

This is the pathway L-asparagine biosynthesis I

Identifier: ASPARAGINE-BIOSYNTHESIS
Pathway class: L-asparagine Biosynthesis
References: PMID 12068109, 16623902, 9881155, 15039580

Summary:
Supporting evidence for this pathway in Arabidopsis thaliana col: This pathway is on the list of Common Viridiplantae Pathways (CVP) generated for the COMET project, which includes pathways that are thought to be present in all or most Viridiplantae species including algae. All UPP pathways are automatically imported into databases regardless of Pathologic predictions. Summary from MetaCyc: In both eukaryotes and prokaryotes, L-asparagine is biosynthesized from L-aspartate by amidation using L-glutamine as an amino group donor. In some organisms, including Escherichia coli, a second pathway exists that utilizes ammonia instead (see L-asparagine biosynthesis II). In Escherichia coli asparagine synthetase B, encoded by EG10092, catalyzes this pathway, while asparagine synthetase A, encoded by EG10091, catalyzes the ammonia-dependent reaction. Null mutations in both genes result in asparagine auxotrophy, as does a null mutation only in EG10092 under conditions of ammonia-limited growth. A null mutation only in EG10091 has no observable phenotype. The mammalian asparagine synthetase uses only cellular L-glutamine as amide donor. An archael-type asparagine synthetase has been crystallized [PMID 15039580]. The only known role of L-asparagine is incorporation into proteins.
